Dolichyl-phosphate-mannose--protein mannosyltransferase 1 (PMT1, YDL095W, UniProt P33775)

Organism: Saccharomyces cerevisiae S288C
EC: 2.4.1.109
Location: Endoplasmic reticulum membrane; Multi-pass membrane protein
General function: Involved in mannosyltransferase activity
Specific function: Transfers mannose from Dol-P-mannose to Ser or Thr residues on proteins. Seems to be active on chitinase

Pathways:
O-Mannosyl glycan biosynthesis (ec00514)

Metabolites:
dolichyl D-mannosyl phosphate

Gene Ontology:
Component: cell part; membrane
Function: transferase activity, transferring hexosyl groups; mannosyltransferase activity; catalytic activity; transferase activity; transferase activity, transferring glycosyl groups
Process: metabolic process; macromolecule metabolic process; macromolecule modification; protein modification process; protein amino acid glycosylation; protein amino acid O-linked glycosylation

References:
PMID 8367478, PMID 8923743, PMID 9169867, PMID 8918452, PMID 14562106, PMID 16847258